MNXR131480: alcohol dehydrogenase

Reaction: NADH (MNXM10) + (2Z)-hexenal (MNXM31006) = cis-2-Hexene-1-ol (MNXM167440) + NAD(+) (MNXM8)
Not balanced or not checked.
EC numbers: 1.1.1.1 (alcohol dehydrogenase)

The same reaction in each source database:
- SABIO-RK 12745: NAD+ + cis-2-Hexene-1-ol = NADH + H+ + cis-2-Hexenal
